tricosanoate (cpd24918) in ModelSEED biochemistry

formula C23H45O2, charge -1, mass 354.0; SMILES CCCCCCCCCCCCCCCCCCCCCCC(=O)[O-]; InChIKey XEZVDURJDFGERA-UHFFFAOYSA-M

Synonyms: tricosanoic acid

MetaCyc CPD-7834; ChEBI 79007

Formed in:
- H2O + N-tricosanoyl-taurine <=> Taurine + tricosanoate (rxn55412)
Consumed in:
- tricosanoate <=> 23-hydroxytricosanoate (rxn37841)